MNXR160449: Omega-3 desaturase (18:2(9Z,12Z)/18:3(9Z,12Z,15Z))(PC sn-2)

Reaction: Phosphatidylcholine(18:2(9Z,12Z)/18:2(9Z,12Z)) (MNXM1093777) + 2 NADH (MNXM10) + 2 Ferricytochrome b5 (MNXM726596) + O2 (MNXM735438) = Phosphatidylcholine(18:2(9Z,12Z)/18:3(9Z,12Z,15Z)) (MNXM1093783) + 2 Ferrocytochrome b5 (MNXM726614) + 2 NAD(+) (MNXM8) + 2 H2O (WATER)
Not balanced or not checked.
Compounds:
- Phosphatidylcholine(18:2(9Z,12Z)/18:2(9Z,12Z)) (MNXM1093777; biggM:pc182_9_12)
- NADH (MNXM10; chebi:57945), C21H27N7O14P2, charge -2, SMILES NC(=O)C1=CN([C@@H]2O[C@H](COP(=O)([O-])OP(=O)([O-])OC[C@H]3O[C@@H](N4C=NC5=C4N=CN=C5N)[C@H](O)[C@@H]3O)[C@@H](O)[C@H]2O)C=CC1
- Ferricytochrome b5 (MNXM726596; biggM:ficytb5)
- O2 (MNXM735438; chebi:15379), O2, charge 0, SMILES O=O
- Phosphatidylcholine(18:2(9Z,12Z)/18:3(9Z,12Z,15Z)) (MNXM1093783; biggM:pc182n6183n3)
- Ferrocytochrome b5 (MNXM726614; biggM:focytb5)
- NAD(+) (MNXM8; chebi:57540), C21H26N7O14P2, charge -1, SMILES NC(=O)C1=CC=C[N+]([C@@H]2O[C@H](COP(=O)([O-])OP(=O)([O-])OC[C@H]3O[C@@H](N4C=NC5=C4N=CN=C5N)[C@H](O)[C@@H]3O)[C@@H](O)[C@H]2O)=C1
- H2O (WATER; mnx:WATER), H2O, charge 0, SMILES [H]O[H]

The same reaction in each source database:
- BiGG PCW3DS_LNA_ALNA_sn2_c (Omega-3 desaturase (18:2(9Z,12Z)/18:3(9Z,12Z,15Z))(PC sn-2)): 2 H2O H2O + 2 Nicotinamide adenine dinucleotide + 2 Ferrocytochrome b5 + Phosphatidylcholine(18:2(9Z,12Z)/18:3(9Z,12Z,15Z)) = 2 Nicotinamide adenine dinucleotide - reduced + O2 O2 + 2 Ferricytochrome b5 + Phosphatidylcholine(18:2(9Z,12Z)/18:2(9Z,12Z))
